HIF1A
Organism: Homo sapiens
Identifier: Q16665
Protein name: Hypoxia-inducible factor 1-alpha

Regulation collected from pathway and interaction resources:
- VHL (von Hippel-Lindau disease tumor suppressor) inhibits HIF1A [ACSN, BioGRID, HINT, HPRD, HPRD-phos, IntAct, LMPID, Lit-BM-17, SPIKE, Wang; PMID 10973499, 18985005, 10944113, 11226425, 11358837, 11986208, 12086861, 12351678, 12464182, 12606543, 12808024, 14600153, 16278378, 16862177, 17047048, 17973296, 18222538, 18694926, 21332579, 22369643, 22932900, 23580587, 24857547, 24899725, 26037477, 26735336, 32535973, 34174286, 35589690, 39251053, 10823831, 10878807, 11292861, 11292862, 11504942, 11566883, 11641274, 12004076, 12050673, 12101228, 12538644, 12586829, 15060148, 15082527, 15611064, 15652751, 15721254, 16140212, 16155211, 16511565, 17353276, 17558023, 17981124, 17986458, 18047470, 18264140, 18305400, 18323857, 18402654, 18426857, 19123984, 19147576, 20639890, 20724477, 21316481, 21335603, 21358672, 21602890, 22351759, 23102223, 23413029, 24316222, 25438054, 28425505, 29949369, 30040896, 32589900, 33961781, 34195792, 34537235, 34818544, 35169254, 10353251, 11024059, 11331613, 11865071, 12205091, 12682018, 12925778, 14556007, 14691445, 15805242, 16611863, 17132228, 17339318, 19940151, 20049704, 23318261, 23387829, 23401859, 24015760, 25361009, 25500545, 26215701, 26496610, 26611735, 26743088, 27281823, 16391536, 17145710]
- EP300 (Histone acetyltransferase p300) activates HIF1A [BioGRID, HINT, HPRD, InnateDB, IntAct, Lit-BM-17, SPIKE, Wang; PMID 11823643, 11940656, 11959990, 12914934, 15342390, 16081065, 17382325, 20000859, 22735262, 22789427, 23448368, 23746844, 23966271, 24821806, 25192544, 27808477, 35430356, 11063749, 12042299, 12588875, 12778114, 15154850, 15261140, 16189267, 16543236, 16847340, 17502379, 17906695, 18047470, 18268343, 19071119, 19589782, 19680224, 19696166, 20603618, 20829524, 22075993, 22908229, 23618863, 24421387, 26135796, 26751287, 8917528, 18519678, 14691445, 19074848, 19940151, 21148070, 21187066, 22219185, 22684029, 22807441, 23880760, 12573436, 17145710]
- ARNT (Aryl hydrocarbon receptor nuclear translocator) activates HIF1A [BioGRID, Cui2007, HINT, HPRD, IntAct, Lit-BM-17, MPPI, SIGNOR, Wang; PMID 11606485, 11829741, 12391259, 12393189, 12810720, 15347669, 15479785, 17197389, 17213817, 17916562, 21435239, 23363003, 9159130, 10671489, 11025203, 11782478, 14668441, 15031145, 15319539, 15850782, 16520375, 16861921, 16954218, 18024476, 19168635, 19845609, 20562859, 20603618, 20699359, 20932347, 21620138, 23033253, 23458834, 23796364, 24434214, 33961781, 7836384, 8663540, 8816435, 8927054, 9079689, 9113979, 9576906, 9704006, 20049704, 26496610, 14764593]
- EGLN1 (Egl nine homolog 1) inhibits (majority of sources) or activates HIF1A [ACSN, BioGRID, DIP, HINT, HPRD, InnateDB, IntAct, Lit-BM-17, SIGNOR, SPIKE, Wang; PMID 12351678, 15652751, 15721254, 19604478, 22946054, 31763849, 16155211, 16407130, 16511565, 17069766, 17353276, 18063574, 18264140, 20724477, 20812988, 20840591, 23413029, 27561929, 33319810, 15474027, 24145445, 25361009, 26611735, 32755251, 16391536]
- HIF1AN (Hypoxia-inducible factor 1-alpha inhibitor) inhibits (majority of sources) or activates HIF1A [ACSN, BioGRID, DIP, HINT, HPRD, InnateDB, IntAct, Lit-BM-17, NCI-PID, SPIKE, Wang; PMID 11641274, 12042299, 12080085, 12215170, 12432100, 17003112, 26751287, 12446723, 17244529, 18611856, 19071119, 19696166, 19726677, 23606740, 26752685, 26972000, 27815979, 14734545, 17382325, 24145445, 19074848, 19940151, 11823643, 12573436, 16189514]
- HSP90AA1 (Heat shock protein HSP 90-alpha) inhibits HIF1A [ACSN, BioGRID, HINT, HPRD, Lit-BM-17, MPPI, SPIKE; PMID 10973499, 18985005, 15147973, 17237281, 17442277, 19491109, 21413014, 15319539, 17244529, 18538669, 26517842, 9079689, 14726529, 16507982, 16951198, 20668552, 20724477, 23722539, 16189514]
- EGLN3 (Prolyl hydroxylase EGLN3) inhibits (majority of sources) or activates HIF1A [ACSN, HINT, HPRD, InnateDB, IntAct, SIGNOR, SPIKE, Wang; PMID 12351678, 15652751, 15721254, 16155211, 16511565, 17069766, 17353276, 18063574, 18264140, 18402654, 26972000, 15474027, 24145445, 31515488, 24990963, 16391536, 17145710]
- EGLN2 (Prolyl hydroxylase EGLN2) inhibits (majority of sources) or activates HIF1A [ACSN, HINT, HPRD, InnateDB, IntAct, KEGG, SIGNOR, SPIKE, Wang; PMID 12351678, 15652751, 15721254, 16155211, 16511565, 17353276, 18264140, 11292861, 11292862, 15474027, 24145445, 24990963, 16391536]
- ATM (Serine-protein kinase ATM) activates HIF1A [PhosphoSite, REACH, SIGNOR, Sparser, iPTMnet; PMID 21095582, 21095578, 23573973, 23707302, 24681585, 25956861, 26942179, 27027353, 27068951, 27245613, 31676722, 31998288]
- ELOC (Elongin-C) acts on HIF1A [ACSN, HINT, Lit-BM-17; PMID 10973499, 18985005, 12004076, 12050673, 17353276, 29949369, 17244529, 17558023, 17965024, 18323857, 19940151, 21658608]
- ELOB (Elongin-B) acts on HIF1A [ACSN, HINT, Lit-BM-17; PMID 10973499, 18985005, 12004076, 12050673, 17353276, 18323857, 19940151, 23401859]
- CDK1 (Cyclin-dependent kinase 1) activates HIF1A [ELM, PhosphoSite, REACH, RLIMS-P, SIGNOR, Sparser, iPTMnet; PMID 24189531, 27869121, 24858415, 27027353, 27245613, 30925920, 33383924]
- MDM2 (E3 ubiquitin-protein ligase Mdm2) inhibits (majority of sources) or activates HIF1A [BioGRID, Cui2007, HINT, HPRD, InnateDB, Lit-BM-17, SIGNOR, Wang; PMID 15880652, 25535359, 10640274, 12606552, 17234751, 19696166, 25447306]
- TP53 (Cellular tumor antigen p53) inhibits (majority of sources) or activates HIF1A [BioGRID, HINT, HPRD, SPIKE, Wang; PMID 12124396, 15629713, 11593383, 31467278, 9537326, 16882692, 16713569]
- HSP90AB1 (Heat shock protein HSP 90-beta) inhibits HIF1A [ACSN, HINT, Lit-BM-17, SPIKE; PMID 10973499, 18985005, 18538669, 26517842, 19802386, 20668552]
- LRRK2 (Leucine-rich repeat serine/threonine-protein kinase 2) acts on HIF1A [REACH, Sparser, iPTMnet; PMID 26751287, 28789687, 29137361, 29732012, 33123488, 33658398]
- MAPK1 (Mitogen-activated protein kinase 1) activates HIF1A [BioGRID, HINT, KEGG-MEDICUS, PhosphoSite, SIGNOR, SPIKE, iPTMnet; PMID 18687685, 12588875, 16954218, 26784107, 18519666, 10551817]
- NAA10 (N-alpha-acetyltransferase 10) activates HIF1A [HINT, HPRD, HPRD-phos, InnateDB, IntAct, SPIKE, Wang; PMID 16288748, 16511565, 16638120, 18593917, 30237125, 12464182]
- CUL2 (Cullin-2) acts on HIF1A [ACSN, BioGRID, HINT, InnateDB; PMID 10973499, 18985005, 34655362, 17439941, 18323857]
- VEGFA (Vascular endothelial growth factor A, long form) activates HIF1A [BioGRID, Cui2007, HINT, Wang; PMID 11901189, 22952674, 11486006, 15674338, 15735682]
- OS9 (Protein OS-9) activates HIF1A [ACSN, HPRD, IntAct, Lit-BM-17, Wang; PMID 12351678, 15652751, 15721254, 21118962]
- RACK1 (Small ribosomal subunit protein RACK1) acts on HIF1A [ACSN, BioGRID, HINT; PMID 10973499, 18985005, 17875644, 17244529]
- CTNNB1 (Catenin beta-1) activates HIF1A [HINT, HPRD, InnateDB, Wang; PMID 17220880, 18593917, 24650032]
- MAPK3 (Mitogen-activated protein kinase 3) activates HIF1A [HPRD, KEGG-MEDICUS, PhosphoPoint, REACH, SIGNOR, SPIKE, iPTMnet; PMID 10551817, 18519666, 24099156]
- NOTCH1 (Neurogenic locus notch homolog protein 1) activates HIF1A [SIGNOR, SignaLink3; PMID 16256737, 18722525, 23331499]
- PLK3 (Serine/threonine-protein kinase PLK3) inhibits HIF1A [PhosphoSite, REACH, SIGNOR, Sparser, dbPTM, iPTMnet; PMID 20889502, 18519666, 26784107]
- STAT3 (Signal transducer and activator of transcription 3) inhibits HIF1A [ACSN, HPRD, InnateDB, Wang; PMID 10973499, 18985005, 15735682]
- COPS5 (COP9 signalosome complex subunit 5) activates HIF1A [HPRD, SPIKE, Wang; PMID 11707426, 18926707]
- FBP1 (Fructose-1,6-bisphosphatase 1) inhibits HIF1A [DIP, IntAct, SIGNOR; PMID 25043030, 30616754]
- PRKACA (cAMP-dependent protein kinase catalytic subunit alpha) acts on HIF1A [PhosphoSite; PMID 27245614, 34211090]
- RPTOR (Regulatory-associated protein of mTOR) acts on HIF1A [ACSN, InnateDB; PMID 16915281, 17502379]
- STUB1 (E3 ubiquitin-protein ligase CHIP) inhibits HIF1A [BioGRID, SIGNOR; PMID 25637186, 19940151]
- CDK5 (Cyclin-dependent kinase 5) activates HIF1A [PhosphoSite, REACH, SIGNOR, Sparser; PMID 27027353]
- CEP41 (Centrosomal protein of 41 kDa) activates HIF1A [SIGNOR; PMID 31885126]
- CSNK1D (Casein kinase I isoform delta) inhibits HIF1A [ELM, PhosphoSite, SIGNOR, iPTMnet; PMID 20699359]
- CSNK2A1 (Casein kinase II subunit alpha) acts on HIF1A [HPRD, PhosphoSite, SIGNOR, SPIKE, iPTMnet, phosphoELM; PMID 17382325]
- CUL2+ELOB+ELOC+RBX1+VHL complex inhibits HIF1A [SPIKE; PMID 10973499]
- GSK3B (Glycogen synthase kinase-3 beta) inhibits HIF1A [RLIMS-P, SIGNOR; PMID 23210979]
- KDM4C (Lysine-specific demethylase 4C) activates HIF1A [SIGNOR; PMID 29207681]
- MTOR (Serine/threonine-protein kinase mTOR) activates HIF1A [ACSN, Wang; PMID 16915281]
- NAA10+NAA15 complex inhibits HIF1A [SIGNOR; PMID 12464182]
- NR4A1 (Nuclear receptor subfamily 4immunitygroup A member 1) activates HIF1A [HPRD, Wang; PMID 18305400]
- PARP1 (Poly [ADP-ribose] polymerase 1) activates HIF1A [BioGRID, SPIKE; PMID 18314489]
- PIM1 (Serine/threonine-protein kinase pim-1) activates HIF1A [SIGNOR, Sparser; PMID 34211090]
- PRKN (E3 ubiquitin-protein ligase parkin) inhibits HIF1A [SIGNOR; PMID 29180628]
- RB1 (Retinoblastoma-associated protein) activates HIF1A [SPIKE; PMID 15674338]
- RNF7 (RING-box protein 2) inhibits HIF1A [SIGNOR; PMID 23136067]
- RWDD3 (RWD domain-containing protein 3) activates HIF1A [HPRD, SIGNOR, SPIKE; PMID 17956732]
- SENP1 (Sentrin-specific protease 1) activates HIF1A [SIGNOR; PMID 17981124]
- STAT1 (Signal transducer and activator of transcription 1-alpha/beta) inhibits HIF1A [SPIKE; PMID 19646959]
- XIAP (E3 ubiquitin-protein ligase XIAP) activates HIF1A [SIGNOR; PMID 28666324]
- Signalling regulators without a cited paper, each activates HIF1A: AKT1, DUSP1, FGF2, HCRT, HDAC9, IFNA1, IGF1, IL4, KITLG, KLF2, MT3, P4HB, PRKAB1, RAC1, SRPK2, STMN1, THPO [Wang]; MAPK11 [PhosphoNetworks, Wang]
- Signalling regulators without a cited paper, each inhibits HIF1A: ASPH, BHLHE40, ESR2, RACGAP1, SENP3, ZNF197 [Wang]; SIRT6 [KEGG]
- HIF1A (Hypoxia-inducible factor 1-alpha) represses transcription of HIF1A [ExTRI, TRRUST, DoRothEA confidence D; PMID 11359907, 11440977, 12370277, 12479793, 12586627, 12928580, 14744852, 15199132, 15342390, 15695372, 15780936, 15806152, 15821583, 16025159, 16331995, 16399861, 16481368, 16507742, 16596228, 16611863, 16924414, 16954428, 17046066, 17190738, 17557905, 17637739, 17898080, 17916562, 18329003, 18432192, 18498249, 18506761, 18644974, 18752464, 18978810, 19046997, 19211554, 19552765, 19828131, 19845622, 20179204, 20713124, 20829524, 21042279, 21207956, 21209004, 21258402, 21468925, 21540178, 21773947, 22050843, 22112782, 22964004, 23185615, 23530034, 23958427, 23979441, 24349374, 24558194, 9235919, 9393757, 9436976, 9782081]
- NFKB1 complex induces transcription of HIF1A [ExTRI, NTNU.Curated, TRRUST; PMID 17898080, 18393939, 18498249, 19132225, 19414801, 20001745, 20813154, 23185316, 23185615, 24042437]
- NFKB1+NFKB2 complex induces transcription of HIF1A [ExTRI, NTNU.Curated, TRRUST; PMID 17898080, 18393939, 18498249, 19132225, 19414801, 20001745, 20813154, 23185316, 23185615, 24042437]
- NFKB1+REL complex induces transcription of HIF1A [ExTRI, NTNU.Curated, TRRUST; PMID 17898080, 18393939, 18498249, 19132225, 19414801, 20001745, 20813154, 23185316, 23185615, 24042437]
- NFKB1+RELA complex induces transcription of HIF1A [ExTRI, NTNU.Curated, TRRUST; PMID 17898080, 18393939, 18498249, 19132225, 19414801, 20001745, 20813154, 23185316, 23185615, 24042437]
- NFKB1+RELB complex induces transcription of HIF1A [ExTRI, NTNU.Curated, TRRUST; PMID 17898080, 18393939, 18498249, 19132225, 19414801, 20001745, 20813154, 23185316, 23185615, 24042437]
- NFKB2 complex induces transcription of HIF1A [ExTRI, NTNU.Curated, TRRUST; PMID 17898080, 18393939, 18498249, 19132225, 19414801, 20001745, 20813154, 23185316, 23185615, 24042437]
- NFKB2+REL complex induces transcription of HIF1A [ExTRI, NTNU.Curated, TRRUST; PMID 17898080, 18393939, 18498249, 19132225, 19414801, 20001745, 20813154, 23185316, 23185615, 24042437]
- NFKB2+RELA complex induces transcription of HIF1A [ExTRI, NTNU.Curated, TRRUST; PMID 17898080, 18393939, 18498249, 19132225, 19414801, 20001745, 20813154, 23185316, 23185615, 24042437]
- NFKB2+RELB complex induces transcription of HIF1A [ExTRI, NTNU.Curated, TRRUST; PMID 17898080, 18393939, 18498249, 19132225, 19414801, 20001745, 20813154, 23185316, 23185615, 24042437]
- REL complex induces transcription of HIF1A [ExTRI, NTNU.Curated, TRRUST; PMID 17898080, 18393939, 18498249, 19132225, 19414801, 20001745, 20813154, 23185316, 23185615, 24042437]
- RELA complex induces transcription of HIF1A [ExTRI, NTNU.Curated, TRRUST; PMID 17898080, 18393939, 18498249, 19132225, 19414801, 20001745, 20813154, 23185316, 23185615, 24042437]
- RELA+RELB complex induces transcription of HIF1A [ExTRI, NTNU.Curated, TRRUST; PMID 17898080, 18393939, 18498249, 19132225, 19414801, 20001745, 20813154, 23185316, 23185615, 24042437]
- RELB complex induces transcription of HIF1A [ExTRI, NTNU.Curated, TRRUST; PMID 17898080, 18393939, 18498249, 19132225, 19414801, 20001745, 20813154, 23185316, 23185615, 24042437]
- REL+RELA complex induces transcription of HIF1A [ExTRI, NTNU.Curated, TRRUST; PMID 17898080, 18393939, 18498249, 19132225, 19414801, 20001745, 20813154, 23185316, 23185615, 24042437]
- REL+RELB complex induces transcription of HIF1A [ExTRI, NTNU.Curated, TRRUST; PMID 17898080, 18393939, 18498249, 19132225, 19414801, 20001745, 20813154, 23185316, 23185615, 24042437]
- STAT3 (Signal transducer and activator of transcription 3) induces transcription of HIF1A [ARACNe-GTEx, ExTRI, KEGG, NTNU.Curated, TRRUST, DoRothEA confidence A; PMID 16007214, 17597020, 18644974, 19265129, 20924113, 23991099]
- HIF3A (Hypoxia-inducible factor 3-alpha) represses transcription of HIF1A [GEREDB, SIGNOR, TRRUST, DoRothEA confidence D; PMID 16182248, 19755485, 21479871]
- RELA (Transcription factor p65) induces transcription of HIF1A [ExTRI, KEGG, NTNU.Curated, TRRUST, DoRothEA confidence A; PMID 17898080, 18498249, 23185316]
- TEAD4 (Transcriptional enhancer factor TEF-3) induces transcription of HIF1A [ExTRI, GEREDB, NTNU.Curated; PMID 19236848, 21540178, 24213609]
- VHL (von Hippel-Lindau disease tumor suppressor) represses transcription of HIF1A [TRRUST; PMID 11727931, 11987242, 19238077]
- ARNT (Aryl hydrocarbon receptor nuclear translocator) induces transcription of HIF1A [ExTRI, TRRUST, DoRothEA confidence D; PMID 14764593, 16954428]
- EGR1 (Early growth response protein 1) induces transcription of HIF1A [DoRothEA-A, ExTRI, HTRI, HTRIdb, NTNU.Curated, Pavlidis2021, TRRUST, DoRothEA confidence A; PMID 18506761, 20448047]
- FOXO4 (Forkhead box protein O4) represses transcription of HIF1A [ExTRI, GEREDB, TRRUST, DoRothEA confidence D; PMID 12761217, 20136501]
- HDAC7 (Histone deacetylase 7) inhibits (majority of sources) or activates HIF1A [TRRUST; PMID 20693714, 22172637]
- MITF (Microphthalmia-associated transcription factor) induces transcription of HIF1A [ExTRI, NTNU.Curated, PAZAR, TRRUST, DoRothEA confidence A; PMID 15983061, 22012259]
- MYC (Myc proto-oncogene protein) represses transcription of HIF1A [ARACNe-GTEx, DoRothEA-A, ExTRI, HTRI, HTRIdb, NTNU.Curated, RegNetwork, TRED, DoRothEA confidence A; PMID 12695333, 18632605]
- NFKB1 (Nuclear factor NF-kappa-B p105 subunit) induces transcription of HIF1A [ARACNe-GTEx, ExTRI, KEGG, NTNU.Curated, TRRUST, DoRothEA confidence A; PMID 17898080, 18498249]
- THRB (Thyroid hormone receptor beta) induces transcription of HIF1A [GEREDB, KEGG; PMID 16862226, 18239067]
- AR (Androgen receptor) regulates transcription of HIF1A [HTRIdb; PMID 20610535]
- BRCA1 (Breast cancer type 1 susceptibility protein) induces transcription of HIF1A [TRRUST; PMID 16543242]
- CREB1 (Cyclic AMP-responsive element-binding protein 1) induces transcription of HIF1A [ExTRI, NTNU.Curated; PMID 17721610]
- CTNNB1 (Catenin beta-1) represses transcription of HIF1A [TFactS; PMID 16959035]
- FOXP3 (Forkhead box protein P3) regulates transcription of HIF1A [HTRIdb; PMID 20554955]
- HIPK2 (Homeodomain-interacting protein kinase 2) represses transcription of HIF1A [TRRUST; PMID 19046997]
- HSF2 (Heat shock factor protein 2) induces transcription of HIF1A [ExTRI, NTNU.Curated, TRRUST, DoRothEA confidence D; PMID 21258402]
- HSF4 (Heat shock factor protein 4) induces transcription of HIF1A [ExTRI, NTNU.Curated, TRRUST, DoRothEA confidence D; PMID 21258402]
- KLF2 (Krueppel-like factor 2) represses transcription of HIF1A [ExTRI, GEREDB, NTNU.Curated; PMID 19491109]
- KLF5 (Krueppel-like factor 5) induces transcription of HIF1A [TRRUST, DoRothEA confidence D; PMID 23880760]
- LIMD1 (LIM domain-containing protein 1) represses transcription of HIF1A [TRRUST; PMID 22286099]
- NFKB2 (Nuclear factor NF-kappa-B p100 subunit) represses transcription of HIF1A [TRRUST, DoRothEA confidence D; PMID 19414801]
- NOTCH1+NOTCH2+RBPJ complex induces transcription of HIF1A [SIGNOR; PMID 19808903]
- NOTCH1+NOTCH3+RBPJ complex induces transcription of HIF1A [SIGNOR; PMID 19808903]
- NOTCH1+NOTCH4+RBPJ complex induces transcription of HIF1A [SIGNOR; PMID 19808903]
- NOTCH1+RBPJ complex induces transcription of HIF1A [SIGNOR; PMID 19808903]
- PROX1 (Prospero homeobox protein 1) induces transcription of HIF1A [ExTRI, NTNU.Curated; PMID 23505027]
- RARB (Retinoic acid receptor beta) induces transcription of HIF1A [ExTRI, NTNU.Curated; PMID 22964004]
- SIRT1 (NAD-dependent protein deacetylase sirtuin-1) induces transcription of HIF1A [TRRUST; PMID 22245592]
- SP1 (Transcription factor Sp1) induces transcription of HIF1A [ExTRI, NTNU.Curated, RegNetwork, TRED, DoRothEA confidence D; PMID 19801684]
- TFAP2A (Transcription factor AP-2-alpha) induces transcription of HIF1A [ExTRI, NTNU.Curated; PMID 24450937]
- USF2 (Upstream stimulatory factor 2) induces transcription of HIF1A [TRRUST, DoRothEA confidence D; PMID 23991099]
- YY1 (Transcriptional repressor protein YY1) induces transcription of HIF1A [TRRUST, DoRothEA confidence D; PMID 20660740]
- ZFP36 (mRNA decay activator protein ZFP36) activates (majority of sources) or inhibits HIF1A [TRRUST; PMID 19962963]
- hsa-miR-199a-5p targets the mRNA of HIF1A [miRTarBase, ncRDeathDB; PMID 21847633, 24022342, 24839982, 26344589, 26783726, 27122154, 19265035]
- hsa-miR-210-3p targets the mRNA of HIF1A [miRTarBase, ncRDeathDB; PMID 23618526, 31616934, 24790587, 25385144]
- hsa-miR-18a-5p targets the mRNA of HIF1A [miRTarBase; PMID 26622381, 27080303, 32210827]
- hsa-miR-20;hsa-miR-20a targets the mRNA of HIF1A [miRTarBase, ncRDeathDB; PMID 18632605, 23911400, 25485521]
- hsa-miR-107 targets the mRNA of HIF1A [miRTarBase; PMID 20308559, 32085620]
- hsa-miR-138-5p targets the mRNA of HIF1A [miRTarBase; PMID 21875287, 23389731]
- hsa-miR-17-5p targets the mRNA of HIF1A [miRTarBase; PMID 23911400, 24252850]
- hsa-miR-20b-5p targets the mRNA of HIF1A [miRTarBase; PMID 20232316, 26612965]
- hsa-miR-210-5p targets the mRNA of HIF1A [ncRDeathDB; PMID 24790587, 25385144]
- hsa-miR-31 targets the mRNA of HIF1A [miRTarBase, ncRDeathDB; PMID 32085620, 20861672]
- hsa-miR-31* targets the mRNA of HIF1A [miRTarBase, ncRDeathDB; PMID 32085620, 20861672]
- hsa-miR-3662 targets the mRNA of HIF1A [miRTarBase; PMID 33864618, 33993382]
- hsa-miR-429 targets the mRNA of HIF1A [miRTarBase; PMID 25550463, 31903105]
- hsa-miR-519c targets the mRNA of HIF1A [miRTarBase; PMID 20233879, 33177098]
- hsa-miR-101-3p targets the mRNA of HIF1A [miRTarBase; PMID 33438204]
- hsa-miR-106a targets the mRNA of HIF1A [miRTarBase; PMID 27325313]
- hsa-miR-106b targets the mRNA of HIF1A [miRTarBase; PMID 27325313]
- hsa-miR-130a targets the mRNA of HIF1A [miRTarBase; PMID 33614244]
- hsa-miR-135b-5p targets the mRNA of HIF1A [miRTarBase; PMID 32085620]
- hsa-miR-142-5p targets the mRNA of HIF1A [miRTarBase; PMID 28069592]
- hsa-miR-145 targets the mRNA of HIF1A [ncRDeathDB; PMID 21917858]
- hsa-miR-145-3p targets the mRNA of HIF1A [ncRDeathDB; PMID 21917858]
- hsa-miR-153-5p targets the mRNA of HIF1A [miRTarBase; PMID 27554040]
- hsa-miR-155-5p targets the mRNA of HIF1A [miRTarBase; PMID 25143000]
- hsa-miR-17-3p;hsa-miR-17* targets the mRNA of HIF1A [miRTarBase; PMID 31916114]
- hsa-miR-184 targets the mRNA of HIF1A [ncRDeathDB; PMID 25277131]
- hsa-miR-18a* targets the mRNA of HIF1A [miRTarBase; PMID 32226492]
- hsa-miR-18b-5p targets the mRNA of HIF1A [miRTarBase; PMID 27220837]
- hsa-miR-199a* targets the mRNA of HIF1A [ncRDeathDB; PMID 19265035]
- hsa-miR-199b-5p targets the mRNA of HIF1A [miRTarBase; PMID 21557766]
- hsa-miR-200c targets the mRNA of HIF1A [miRTarBase; PMID 32960511]
- hsa-miR-20a-3p targets the mRNA of HIF1A [ncRDeathDB; PMID 25485521]
- hsa-miR-22-3p targets the mRNA of HIF1A [miRTarBase; PMID 24496460]
- hsa-miR-221 targets the mRNA of HIF1A [miRTarBase; PMID 32873879]
- hsa-miR-27a targets the mRNA of HIF1A [miRTarBase; PMID 26292288]
- hsa-miR-30a-5p targets the mRNA of HIF1A [miRTarBase; PMID 31772711]
- hsa-miR-338 targets the mRNA of HIF1A [ncRDeathDB; PMID 25531114]
- hsa-miR-33a-5p targets the mRNA of HIF1A [miRTarBase; PMID 25891797]
- hsa-miR-346 targets the mRNA of HIF1A [miRTarBase; PMID 32403237]
- hsa-miR-424-5p targets the mRNA of HIF1A [miRTarBase; PMID 20972335]
- hsa-miR-433-3p targets the mRNA of HIF1A [miRTarBase; PMID 27815672]
- hsa-miR-4646-5p targets the mRNA of HIF1A [miRTarBase; PMID 33875796]
- hsa-miR-4693-5p targets the mRNA of HIF1A [miRTarBase; PMID 38668380]
- hsa-miR-494-3p targets the mRNA of HIF1A [ncRDeathDB; PMID 24364919]
- hsa-miR-494-5p targets the mRNA of HIF1A [ncRDeathDB; PMID 24364919]
- hsa-miR-519d-3p targets the mRNA of HIF1A [miRTarBase; PMID 35959792]
- hsa-miR-646 targets the mRNA of HIF1A [miRTarBase; PMID 32782496]
- hsa-miR-7641 targets the mRNA of HIF1A [miRTarBase; PMID 34238918]
- hsa-miR-92a-3p targets the mRNA of HIF1A [miRTarBase; PMID 31916114]
- hsa-miR-93 targets the mRNA of HIF1A [miRTarBase; PMID 37029581]
- Small molecules without a cited paper, each acts on HIF1A: 10113978, 138911098, 216239, 249332, 444795, 5329102, 60700, 6450551 [CancerDrugsDB]
- UCA1 acts on HIF1A [ncRDeathDB; PMID 24737584]
- Phosphorylation at Thr63 by PRKACA [PhosphoSite]
- Phosphorylation at Ser247 by CSNK1D [PhosphoSite, SIGNOR; PMID 20699359]
- Phosphorylation at Ser271 by CSNK1D [PhosphoSite]
- Phosphorylation at Thr455 by PIM1 [PhosphoSite, SIGNOR, Sparser; PMID 34211090]; PRKACA [PhosphoSite]
- Phosphorylation at Ser465 by PRKACA [PhosphoSite]
- Ubiquitination at Lys477 by PRKN [SIGNOR; PMID 29180628]
- Acetylation at Lys532 by NAA10 [HPRD; PMID 12464182]
- Ubiquitination at Lys532 by VHL [HPRD; PMID 10944113]
- Phosphorylation at Ser551 by GSK3B [RLIMS-P, SIGNOR; PMID 23210979]
- Phosphorylation at Ser576 by PLK3 [PhosphoSite, REACH, SIGNOR, Sparser, dbPTM; PMID 18519666, 26784107, 20889502]
- Phosphorylation at Ser600 by PLK3 [PhosphoSite]
- Phosphorylation at Ser641 by MAPK3 [REACH, SIGNOR; PMID 18519666, 24099156]; MAPK1 [PhosphoSite, SIGNOR; PMID 18519666]
- Phosphorylation at Ser643 by MAPK3 [REACH, SIGNOR; PMID 18519666, 24099156]; MAPK1 [PhosphoSite, SIGNOR; PMID 18519666]
- Phosphorylation at Ser657 by PLK3 [PhosphoSite, REACH, SIGNOR, Sparser, dbPTM; PMID 18519666, 26784107, 20889502]
- Phosphorylation at Ser665 by MAPK1 [PhosphoSite]
- Phosphorylation at Ser667 by MAPK1 [PhosphoSite]
- Phosphorylation at Ser668 by CDK1 [PhosphoSite, REACH, RLIMS-P, SIGNOR, Sparser; PMID 24189531, 24858415, 27027353, 27245613, 30925920, 33383924]
- Phosphorylation at Ser681 by PLK3 [PhosphoSite]
- Phosphorylation at Ser687 by CDK5 [PhosphoSite, REACH, SIGNOR, Sparser; PMID 27027353]
- Phosphorylation at Ser692 by CDK1 [PhosphoSite]; PRKACA [PhosphoSite]
- Phosphorylation at Ser696 by ATM [PhosphoSite, REACH, SIGNOR, Sparser; PMID 21095578, 21095582, 23573973, 23707302, 24681585, 25956861, 26942179, 27027353, 27068951, 27245613, 31676722, 31998288]
- Phosphorylation at Thr700 by PRKACA [PhosphoSite]
- Phosphorylation at Ser720 by ATM [PhosphoSite]
- Phosphorylation at Ser727 by PRKACA [PhosphoSite]
- Phosphorylation at Ser760 by PRKACA [PhosphoSite]
- Phosphorylation at Ser761 by PRKACA [PhosphoSite]
- Phosphorylation at Thr796 by CSNK2A1 [HPRD, KEA, SIGNOR; PMID 17382325]
- Phosphorylation at Ser809 by PRKACA [PhosphoSite]
- Phosphorylation at Thr820 by CSNK2A1 [HPRD, PhosphoSite, phosphoELM]
- Binding partners, no direction known: APEX1 [HPRD, SPIKE; PMID 10594042, 16189514]; AR [HINT, HPRD, InnateDB, SPIKE; PMID 17011549, 17426252, 22865883]; ARNT2 [HINT, HPRD, Wang; PMID 33961781, 8927054]; BMAL1 [HPRD, InnateDB, Lit-BM-17, SPIKE; PMID 9576906, 25416956]; CDKN2A [HINT, HPRD; PMID 11382768]; CDKN2A [HINT, HPRD; PMID 11382768]; CREBBP [BioGRID, HINT, HPRD, IntAct, Lit-BM-17, SPIKE, Wang; PMID 16579968, 10202154, 11983697, 15154850, 17382325, 19880525, 21602890, 8917528, 9887100, 11959977, 16543236, 15615775, 18426857, 22219185]; DBT [Cui2007, Wang]; DDX25 [KEGG]; HDAC1 [HINT, HPRD, InnateDB, SPIKE; PMID 11641274, 16511565, 17273746]; HDAC3 [HINT, InnateDB; PMID 11641274, 17273746]; HDAC4 [BioGRID, HINT, SPIKE; PMID 30867818, 15280364, 19071119]; HIF1A [HINT, Lit-BM-17; PMID 12050673, 16126907, 20562859, 27561929]; HIF3A [HPRD, InnateDB; PMID 11734856, 16126907]; HSPA4 [BioGRID, HINT; PMID 21124777, 14726529, 19940151]; JUN [BioGRID, HPRD, Wang; PMID 11739718]; KAT2B [HINT, SPIKE; PMID 16543236, 22908229, 17145710]; KPNA6 [BioGRID, HINT; PMID 19788888, 18187047]; LDHAL6A [KEGG]; MAFG [Lit-BM-17, SPIKE; PMID 18538669]; MTA1 [HINT, HPRD, SPIKE; PMID 16511565, 16969516]; NCOA1 [HPRD, Wang; PMID 10594042]; NDN [HPRD, Lit-BM-17; PMID 15978586]; NFATC1 [KEGG]; PER1 [HPRD, SPIKE; PMID 11726537, 16189514]; PGAM4 [KEGG]; PSMA7 [HPRD, SPIKE; PMID 11389899]; SEPTIN9 [BioGRID, HINT, HPRD, InnateDB, SPIKE; PMID 23977378, 16424018, 19934318, 17145710]; SMAD3 [HINT, InnateDB, Wang; PMID 11486006, 12228247, 14741200, 28471448]; SP1 [DOMINO, HINT, HPRD, InnateDB, SPIKE, Wang; PMID 17024177, 12228247, 15780936, 17418410]
- Binding partners, no direction known: SSX4 [HINT, HPRD, IntAct, SPIKE; PMID 33961781, 16189514, 31515488]; SUMO1 [HINT, IntAct; PMID 15465032, 20661221, 24434214]; TRB [KEGG]; TRB [KEGG]; TSGA10 [HPRD, SPIKE; PMID 16777103]

Intercellular roles and location: intracellular
SIGNOR pathways: NOTCH Signaling
NetPath pathways: Advanced glycation end-products (AGE/RAGE); Follicle-stimulating hormone (FSH)
SignaLink pathways: Notch; Receptor tyrosine kinase